Class: enzyme

Ligands:
1. RBN012759 (inhibitor, inhibition; pIC50 8.5; human; PMID 33705687)

Target: poly(ADP-ribose) polymerase family member 14
Family: Mono-ADP-ribosylating PARPs
Genes: human PARP14; mouse Parp14; rat Parp14